Reaction: N-hexanoylglycine [side 1] = N-hexanoylglycine [side 2]
Mass and charge balanced. Transport between compartments.
Compounds:
- N-hexanoylglycine (MNXM587747; chebi:64390), C8H15NO3, charge 0, SMILES CCCCCC(=O)NCC(=O)O

The same reaction in each source database:
- BiGG: Hexanoyl-Glycine [model boundary] = Hexanoyl-Glycine [extracellular]
- BiGG: Hexanoyl-Glycine [extracellular] = Hexanoyl-Glycine [cytosol]
- VMH: Hexanoyl-Glycine [cytosol] => Hexanoyl-Glycine [extracellular]

Names: Exchange of Hexanoyl-Glycine; Transport of Hexanoyl-Glycine

Source identifiers: BiGG EX_hexgly_e, BiGG HEXGLYte, VMH HEXGLYte
MetaNetX MNXR156820
